avenacin A-1 biosynthesis

Organisms with evidence: Kalanchoe daigremontiana, Solanum lycopersicum, Bruguiera gymnorhiza, Rhizophora stylosa, Panax ginseng, Avena strigosa, Kandelia candel, Gentiana straminea, Medicago truncatula, Arabidopsis thaliana, Glycyrrhiza glabra, Catharanthus roseus
Source: MetaCyc

Reaction steps:
1. (3S)-2,3-epoxy-2,3-dihydrosqualene => β-amyrin (EC 5.4.99.39; RXN-7570)
   enzyme: β-amyrin synthase [Kalanchoe daigremontiana], encoded by TAS (E2IUA6), FRS (E2IUA8), GLS (E2IUA7)
   enzyme: β-amyrin synthase [Solanum lycopersicum], encoded by TTS1 (E7DN63), TTS2 (E7DN64)
   enzyme: β-amyrin synthase, gene not recorded
   enzyme: β-amyrin synthase [Bruguiera gymnorhiza], encoded by BgbAS (A8CDT2)
   enzyme: β-amyrin synthase [Rhizophora stylosa], encoded by RsM2 (A8C981), RsM1 (A8C980)
   enzyme: β-amyrin synthase [Panax ginseng], encoded by OSCPNY1 (O82140)
   enzyme: β-amyrin synthase [Avena strigosa], encoded by SAD1 (Q93WU1)
   enzyme: β-amyrin synthase [Kandelia candel], encoded by KcMS (Q05K37)
   enzyme: β-amyrin synthase [Gentiana straminea], encoded by AS1 (C1K2M2)
   enzyme: β-amyrin synthase [Medicago truncatula], encoded by bas1 (Q8GSL7)
   enzyme: beta-amyrin synthase [Arabidopsis thaliana], encoded by LUP1, LUP2
   enzyme: beta-amyrin synthase [Glycyrrhiza glabra], encoded by bAS1
   enzyme: beta-amyrin synthase [Catharanthus roseus], encoded by AS (I1Z9G0)
2. β-amyrin + a reduced [NADPH-hemoprotein reductase] + oxygen => maniladiol + an oxidized [NADPH-hemoprotein reductase] + H2O (EC 1.14.14.63; RXN-15385)
   enzyme: cytochrome P450 dependent β-amyrin 16β-hydroxylase [Avena strigosa], encoded by CYP51H10 (A1BQV1)
3. maniladiol + a reduced [NADPH-hemoprotein reductase] + oxygen => 12,13β-epoxy-16β-hydroxy-β-amyrin + an oxidized [NADPH-hemoprotein reductase] + H2O (EC 1.14.14.-; RXN-15386)
   enzyme: cytochrome P450 dependent 16β-hydroxy-β-amyrin epoxidase [Avena strigosa], encoded by CYP51H10 (A1BQV1)
4. β-amyrin + a reduced [NADPH-hemoprotein reductase] + oxygen => 12,13β-epoxy-β-amyrin + an oxidized [NADPH-hemoprotein reductase] + H2O (EC 1.14.14.-; RXN-15383)
   enzyme: cytochrome P450 dependent β-amyrin 12,13β-epoxidase [Avena strigosa], encoded by CYP51H10 (A1BQV1)
   follows step 1
5. 12,13β-epoxy-β-amyrin + a reduced [NADPH-hemoprotein reductase] + oxygen => 12,13β-epoxy-16β-hydroxy-β-amyrin + an oxidized [NADPH-hemoprotein reductase] + H2O (EC 1.14.14.-; RXN-15384)
   enzyme: cytochrome P450 dependent 12,13β-epoxy-β-amyrin hydroxylase [Avena strigosa], encoded by CYP51H10 (A1BQV1)
6. 12,13β-epoxy-16β-hydroxy-β-amyrin => monodeglucosyl des-acyl avenacin A (RXN-15392)
   no enzyme is linked to this step in the database
   follows step 3
7. UDP-α-D-glucose + monodeglucosyl des-acyl avenacin A => des-acyl avenacin A + UDP + H+ (EC 2.4.1.-; RXN-15391)
   enzyme: monodeglucosyl des-acylavenacin A glucosyltransferase, gene not recorded
   enzyme: monodeglucosyl des-acylavenacin A glucosyltransferase [Avena strigosa], encoded by SAD3, SAD4
8. des-acyl avenacin A + N-methylanthraniloyl-β-D-glucopyranose => avenacin A-1 + D-glucopyranose (EC 2.3.1.-; RXN-15388)
   enzyme: SCPL N-methylanthraniloyl-β-D-glucose desacyl-avenacin A acyltransferase, gene not recorded (protein large subunit SCPL1 + small subunit SCPL1)
   enzyme: des-acyl avenacin A acyltransferase [Avena strigosa], encoded by SAD7

Genes (21): TAS, TTS1, BgbAS, RsM2, OSCPNY1, FRS, SAD1, KcMS, GLS, AS1, bas1, TTS2, RsM1, LUP1, LUP2, bAS1, AS, CYP51H10, SAD3, SAD4, SAD7

Identifier: PWY-7473
Pathway class: Triterpenoid Biosynthesis
Part of: superpathway of avenacin A biosynthesis
Linked pathways: des-acyl avenacin A -> des-methyl avenacin A-1 biosynthesis -> avenacin A-2 biosynthesis; N-methylanthraniloyl-β-D-glucopyranose -> N-methylanthraniloyl-beta-D-glucopyranose biosynthesis; β-amyrin -> avenacin biosynthesis, initial reactions
Expected taxonomic range: Avena
Expected taxonomic range: Avena
